Molecular mechanisms supporting the proliferation of HCC cells despite serum withdrawal
Aberrant ketolysis fuels hepatocellular cancer progression. Lorenzo Galluzzi, et al. Cell Res. 2016 Oct;26(10):1077-1078. PMC5113305, Figure 1

Molecular mechanisms supporting the proliferation of HCC cells despite serum withdrawal. In response to serum deprivation, HCC cells upregulate multiple enzymes involved in ketogenesis, resembling normal hepatocytes. In addition, serum-deprived HCC cells also upregulate OXCT1 expression, via a signal transduction pathway involving the sequential activation of mTORC2, AKT1 and SP1. Thus, contrary to normal hepatocytes, HCC cells also respond to serum deprivation by acquiring the ability to employ endogenous and exogenous ketone bodies for ATP synthesis. Such a capacity allows HCC cells to proliferate despite the nutritional stress imposed by serum withdrawal. TCA, tricyclic acid.

Candidate Homo sapiens genes, from OCR of the figure and alias matching: AKT1, SP1, BDH1, HMGCL, OXCT1, HMGCS1, HMGCS2
